Pathway figure: TNF-Alpha-driven formation of necroptosis-specific protein complexes
Paper: RIPK1 in necroptosis and recent progress in related pharmaceutics. Kunhou Yao, et al. Front Immunol. 2025;16(NA). PMC11850271, F1
Text mining of the figure suggests these Homo sapiens genes: TANK, RIPK1, TRADD, TRAF2, TAB2, MLKL, FADD, RIPK3

Caption: TNF-α-driven formation of necroptosis-specific protein complexes. Upon binding of tumor necrosis factor (TNF-α) to TNF receptor 1 (TNFR1), the presence of cIAP1 and cIAP2 facilitates their association with TRADD, TRAF2, and other receptor-mediated protein kinases to form Complex I. This complex promotes the polyubiquitination of RIPK1, which then activates the NF-κB pathway, leading to the induction of anti-apoptotic and pro-inflammatory genes. Kinases such as IKKα/β/ϵ, TBK1, and TAK1 phosphorylate RIPK1. These phosphorylation events negatively regulate RIPK1 activity, thus inhibiting subsequent cell necrosis. Created in BioRender.com. Shi, Z. (2025) https://BioRender.com/k68l223
